transmembrane protein 258
KEGG ortholog K26502
Symbol: TMEM258

Reactions catalysed:
* Protein asparagine + G00008 <=> Dolichyl diphosphate + G00009 (R05976)

Pathways:
* N-Glycan biosynthesis (map00510)
* Various types of N-glycan biosynthesis (map00513)
* Protein processing in endoplasmic reticulum (map04141)

Modules:
* N-glycosylation by oligosaccharyltransferase (M00072)

Functional classification:
* Glycosyltransferase reactions [br08203.html] > N-Acetylglucosaminyltransferase reactions

Genes in model organisms:
* Homo sapiens (human): TMEM258
* Mus musculus (house mouse): Tmem258
* Drosophila melanogaster (fruit fly): kud
* Caenorhabditis elegans (nematode): tmem-258
* Arabidopsis thaliana (thale cress): AT4G29735
* Rattus norvegicus (rat): Tmem258l5, Tmem258, Tmem258l1, Tmem258l2, Tmem258l4, Tmem258b, Tmem258l3
* Danio rerio (zebrafish): tmem258
* Oryza sativa japonica (Japanese rice): 4341334

Cross-references:
* GO: 0008250
* TC: 9.B.142.3

References:
* Graham DB et al. TMEM258 Is a Component of the Oligosaccharyltransferase Complex Controlling ER Stress and Intestinal Inflammation. Cell Rep 17:2955-2965 (2016) doi:10.1016/j.celrep.2016.11.042
* Ramirez AS et al. Cryo-electron microscopy structures of human oligosaccharyltransferase complexes OST-A and OST-B. Science 366:1372-1375 (2019) doi:10.1126/science.aaz3505
